Curated chemical-gene interactions, Comparative Toxicogenomics Database
Organism: Sus scrofa

The compound results in increased phosphorylation of protein:
- MYL9 (PMID 10942722)

Interactions in context:
- 1,2-bis(2-aminophenoxy)ethane-N,N,N',N'-tetraacetic acid inhibits the reaction [Adenosine Triphosphate promotes the reaction [the compound results in increased phosphorylation of MYL9 protein]] (PMID 10942722)
- Adenosine Triphosphate promotes the reaction [the compound results in increased phosphorylation of MYL9 protein] (PMID 10942722)

Compound: calyculin A (MeSH C059041)
